L20_leader - Bacillales
Bacillales, RegPrecise 3

Biological process: Ribosome biogenesis
Regulator family: RF00558
Regulator type: RNA regulatory element
Genomes: Bacillus clausii KSM-K16 (3 genes); Oceanobacillus iheyensis HTE831 (3 genes); Bacillus subtilis subsp. subtilis str. 168 (3 genes); Bacillus cereus ATCC 14579 (3 genes); Bacillus halodurans C-125 (3 genes); Bacillus licheniformis DSM 13 (3 genes); Paenibacillus sp. JDR-2 (3 genes); Bacillus amyloliquefaciens FZB42 (3 genes); Anoxybacillus flavithermus WK1 (3 genes)

Regulated gene orthologs, most conserved first:
- infC (Translation initiation factor 3): 9 of 9 genomes (ABC2689, OB2152, BSU28870, BC4575, BH3140, BLi03035, Pjdr2_1288, RBAM_025930, Aflv_0522)
- rpmI (LSU ribosomal protein L35p): 9 of 9 genomes (ABC2688, OB2151, BSU28860, BC4574, BH3139, BLi03034, Pjdr2_1289, RBAM_025920, Aflv_0523)
- rplT (LSU ribosomal protein L20p): 9 of 9 genomes (ABC2687, OB2150, BSU28850, BC4573, BH3138, BLi03033, Pjdr2_1290, RBAM_025910, Aflv_0524)
